Reaction: 1,2-Diacyl-sn-glycerol(22:6(4Z,7Z,10Z,13Z,16Z,19Z)/20:5(5Z,8Z,11Z,14Z,17Z)) (MNXM1091585) + phosphate (MNXM9) = 1-4,7,10,13,16,19-docosahexaenoyl-2-5,8,11,14,17-eicosapentaenoyl-sn-glycerol-3-phosphate (MNXM1093592) + H2O (WATER)
Not balanced or not checked.
Compounds:
- 1,2-Diacyl-sn-glycerol(22:6(4Z,7Z,10Z,13Z,16Z,19Z)/20:5(5Z,8Z,11Z,14Z,17Z)) (MNXM1091585; biggM:12dgr226n3205n3)
- phosphate (MNXM9; chebi:43474), HO4P, charge -2, SMILES [H]OP(=O)([O-])[O-]
- 1-4,7,10,13,16,19-docosahexaenoyl-2-5,8,11,14,17-eicosapentaenoyl-sn-glycerol-3-phosphate (MNXM1093592; biggM:pa226n3205n3)
- H2O (WATER; mnx:WATER), H2O, charge 0, SMILES [H]O[H]

The same reaction in each source database:
- BiGG: Phosphate + 1,2-Diacyl-sn-glycerol(22:6(4Z,7Z,10Z,13Z,16Z,19Z)/20:5(5Z,8Z,11Z,14Z,17Z)) = H2O H2O + 1-4,7,10,13,16,19-docosahexaenoyl-2-5,8,11,14,17-eicosapentaenoyl-sn-glycerol-3-phosphate

Names: Phosphatidate phosphatase (22:6(4Z,7Z,10Z,13Z,16Z,19Z)/20:5(5Z,8Z,11Z,14Z,17Z))

Source identifiers: BiGG PAPA_DHA_EPA_c
MetaNetX MNXR160230
